Pathway figure: Using guideline-based clinical decision support in oncological multidisciplinary team meetings: A prospective, multicenter concordance study
Paper: Using guideline-based clinical decision support in oncological multidisciplinary team meetings: A prospective, multicenter concordance study. Kees C W J Ebben, et al. Int J Qual Health Care. 2022;34(1):mzac007. PMC8934031, F2

Caption: Examples of clinical decision trees in Oncoguide. (a) Hypothetical CDT for a specific population at a specific step in the care pathway. (b) All data-items (nodes) required by the CDT for this patient are available and filled in on each node, resulting in a single highlighted pathway, leading to a single leaf with CPG recommendation. (c) One data-item (white node) is missing, the CDT generates two possible leaves with CPG recommendations. (d) One data-item (white node) is missing. Since other data-items are known, the CDT generates two leaves with CPG recommendations. CDTs are composed of (I) a stem (defining the population and step in the care pathway the CDT applies to), (II) nodes (data-items representing patient and disease characteristics), (iii) branches (representing the possible values of the data-items) and (IV) leaves (representing recommendations from the CPG). By entering patient specific values, a single leaf with a recommendation applicable for this patient can be generated.
